Organism: Homo sapiens
Source: UbiBrowser, known E3 ligase substrates

Substrates (22):
- TRAF2 (TNF receptor associated factor 2): PMID 23007157
- TANK (TRAF family member associated NFKB activator): PMID 23007157
- TRAF1 (TNF receptor associated factor 1): PMID 15468071
- IRF1 (interferon regulatory factor 1): PMID 24464131
- DIABLO (diablo IAP-binding mitochondrial protein): PMID 12525502
- RIPK3 (receptor interacting serine/threonine kinase 3): PMID 21931591
- RIPK2 (receptor interacting serine/threonine kinase 2): PMID 21931591
- IKBKE (inhibitor of nuclear factor kappa B kinase subunit epsilon): PMID 22199232
- MALT1 (MALT1 paracaspase): PMID 19279678
- BCL10 (BCL10 immune signaling adaptor): PMID 19279678
- CASP3 (caspase 3): PMID 22199232
- BIRC3 (baculoviral IAP repeat containing 3): PMID 18939944
- TRAF3 (TNF receptor associated factor 3): PMID 20097753
- CASP7 (caspase 7): PMID 22199232
- KRR1 (KRR1 small subunit processome component): PMID 18570872
- RIPK1 (receptor interacting serine/threonine kinase 1): PMID 18570872
- PACS2 (phosphofurin acidic cluster sorting protein 2): PMID 24633224
- TRAF6 (TNF receptor associated factor 6): PMID 20097753
- IKBKG (inhibitor of nuclear factor kappa B kinase regulatory subunit gamma): PMID 37211186
- RIPK4 (receptor interacting serine/threonine kinase 4): PMID 21931591
- MAP3K14 (mitogen-activated protein kinase kinase kinase 14): PMID 18997792
- CASP8 (caspase 8): PMID 22199232

E3 family: RING
E3 ubiquitin ligase: BIRC3 (baculoviral IAP repeat containing 3)
